Relations of Homo sapiens SIK2 in PhosphoSitePlus, through Pathway Commons

SIK2 controls phosphorylation of CDK5R1 [PMID 24561619, 26631721]; CEP250 [PMID 20708153, 23749302]; HDAC5 [PMID 11081517, 16980613, 18184930, 18332134, 18509061, 18951085 and 26 more]; LRP6 [PMID 14731402, 16341017, 16513652, 16890161, 18772438, 20303298 and 28 more]; MYLK [PMID 23911959, 24275569, 24670416, 27251275, 35278271]; PIK3R1 [PMID 19369195, 23129748, 23186163, 23749302, 24719451, 27251275 and 2 more].
SIK2 has its phosphorylation controlled by PRKACA [PMID 22462548, 23312004, 23749302, 23911959, 27251275, 27478041 and 2 more]; STK11 [PMID 14976552, 23322770, 24841198, 27478041, 35413286]; STK24 [PMID 14976552, 23322770, 24841198, 27478041, 35413286].